brilliant blue
Mus musculus, Comparative Toxicogenomics Database, MeSH C006796

Brilliant blue results in decreased activity of protein:
- Panx1 (PMID 23589583)

Effects on cell and tissue processes:
- [Tartrazine co-treated with brilliant blue] results in decreased cell population proliferation, in Neural Stem Cells, Cell Line, Transformed (PMID 20077213)
- [Allura Red AC Dye co-treated with brilliant blue] results in decreased cellular metabolic process, in Neural Stem Cells, Cell Line, Transformed (PMID 20077213)
- [Amaranth Dye co-treated with brilliant blue] results in decreased cellular metabolic process, in Neural Stem Cells, Cell Line, Transformed (PMID 20077213)
- [brilliant blue co-treated with Tartrazine] results in decreased cellular metabolic process, in Neural Stem Cells, Cell Line, Transformed (PMID 20077213)
- brilliant blue results in decreased cellular metabolic process, in Neural Stem Cells, Cell Line, Transformed (PMID 20077213)
- [Tartrazine co-treated with brilliant blue] results in decreased cellular metabolic process, in Neural Stem Cells, Cell Line, Transformed (PMID 20077213)
- brilliant blue results in decreased embryonic morphogenesis, in Embryonic Stem Cells, Cells, Cultured (PMID 28927898)
- brilliant blue affects exploration behavior (PMID 23208798)
- brilliant blue promotes the reaction [Glutamic Acid results in increased negative regulation of neuron projection arborization], in Cell Line, Tumor, Neurites (PMID 16352620)
